A biosynthetic gene cluster
Organism: Caulobacter segnis ATCC 21756 (NCBI taxon 509190)
Biosynthetic class: ribosomal, unmodified
Locus: CP002008.1, positions 2807463-2813599
Annotation: completeness unknown, quality questionable.

Genes, in cluster order
- Cseg_2563 (ADG11017.1): peptidase S9 prolyl oligopeptidase active site domain protein. predicted role: biosynthetic, additional; domains Peptidase_S9
- Cseg_2564 (ADG11018.1): asparagine synthase. predicted role: biosynthetic; domains Asn_synthase
- Cseg_2565 (ADG11019.1): conserved hypothetical protein. predicted role: biosynthetic; domains Lasso_Fused_RRE, PF13471
- Cseg_2566 (ADG11020.1): hypothetical protein
- Cseg_2567 (ADG11021.1): hypothetical protein
- Cseg_2568 (ADG11022.1): hypothetical protein
- Cseg_2569 (ADG11023.1): transcriptional regulator, GntR family. predicted role: regulatory

References: PMID 23214991

This cluster makes caulosegnin I, caulosegnin II, caulosegnin III (MIBiG BGC0000574).

Compounds
- caulosegnin I
- caulosegnin II
- caulosegnin III